Kinetic measurements of one enzymatic reaction
Rattus norvegicus: gluconolactonase (EC 3.1.1.17). Source: Purification and comparison of sex-dependent and sex-independent gulonolactonase of rats (PMID 4198064).
  - forward direction; tissue kidney; cofactor Mn2+; rate law Michaelis-Menten; pH 6.8, 28 °C; Km(D-Gulonolactone) 0.0182 M, concentration(Mn2+) 0.0167 M
  - forward direction; tissue liver; cofactor Mn2+; rate law Michaelis-Menten; pH 6.8, 28 °C; concentration(Mn2+) 0.0167 M, Km(D-Gulonolactone) 0.0182 M, Vmax 0.0007 mol s^-1 g^-1

Reaction: H2O + D-Gulonolactone <-> D-Gulonate (SABIO-RK)